BLM: pathway-derived functional interactions
Reactome functional interaction network. Organism: Homo sapiens.

BLM acts on [catalysis, same complex, shared input] BARD1, BRCA1, BRCA2, BRIP1, DNA2, KAT5, MRE11, NBN, PALB2, RAD50, RAD51, RAD51AP1, RAD51B, RAD51C, RAD51D, RBBP8, SEM1, TERF2, XRCC2, XRCC3.
BLM acts on [catalysis, shared input] EXO1, WRN.
BLM acts on [catalysis] ACD, PCNA, POLD1, POLD2, POLD3, POLD4, POT1, TERF1, TERF2IP, TINF2, TP53.
BLM acts on and is acted on by [activation, catalysis, same complex, shared input] ATM.
BLM acts on and is acted on by [catalysis, same complex, shared input] RMI1, RMI2, TOP3A.
BLM is acted on by [catalysis, same complex, shared input] SPIDR.
BLM is acted on by [catalysis, shared input] SUMO2, SUMO3, UBE2I.
BLM is acted on by [catalysis] EME1, ERCC1, ERCC4, GEN1, MUS81, RTEL1, SLX1A, SLX4.
BLM is acted on by [expression control] E2F1.
BLM is functionally linked, without direction, to [same complex, same reaction, shared input] FIGNL1, FIRRM.
BLM is functionally linked, without direction, to [same complex, shared input] ATR, ATRIP, CDK4, CENPS, CHEK1, CLSPN, FAAP100, FAAP24, FANCA, FANCB, FANCC, FANCE, FANCF, FANCG, FANCL, FANCM, HES1, HUS1, MSH4, MSH5, RAD1, RAD17, RAD52, RAD9A, RAD9B, RFC2, RFC3, RFC4, RFC5, RHNO1, RPA1, RPA2, RPA3, TIMELESS, TIPIN, TOPBP1, UBE2T.
BLM is functionally linked, without direction, to [shared input] CDK2, DMC1, H2AX, H3-4, H4C1, MLH1, MLH3.